TRNA-queuosine biosynthesis in Chlamydia pneumoniae (Chlamydophila pneumoniae)

Class: tRNA modification

Member: Queuine tRNA-ribosyltransferase, gene tgt (CPn_0219), UniProt Q9Z8W5, EC 2.4.2.29
  7-aminomethyl-7-carbaguanine + guanosine(34) in tRNA = 7-aminomethyl-7-carbaguanosine(34) in tRNA + guanine [RHEA:24104]
  Cofactors: Zn(2+)
  Function: Catalyzes the base-exchange of a guanine (G) residue with the queuine precursor 7-aminomethyl-7-deazaguanine (PreQ1) at position 34 (anticodon wobble position) in tRNAs with GU(N) anticodons (tRNA-Asp, -Asn, -His and -Tyr). Catalysis occurs through a double-displacement mechanism. The nucleophile active site attacks the C1' of nucleotide 34 to detach the guanine base from the RNA, forming a covalent enzyme-RNA intermediate. The proton acceptor active site deprotonates the incoming PreQ1, allowing a nucleophilic attack on the C1' of the ribose to form the product. After dissociation, two additional enzymatic reactions on the tRNA convert PreQ1 to queuine (Q), resulting in the hypermodified nucleoside queuosine (7-(((4,5-cis-dihydroxy-2-cyclopenten-1-yl)amino)methyl)-7-deazaguanosine).
  Evidence for the pathway: by sequence model
